Organism: Burkholderia mallei (strain SAVP1)

Sub-pathway: L-homocysteine from S-adenosyl-L-homocysteine
Step 1 of 1: Adenosylhomocysteinase, gene ahcY (BMASAVP1_A3417), UniProt A1V8Z2, EC 3.13.2.1
  S-adenosyl-L-homocysteine + H2O = L-homocysteine + adenosine [RHEA:21708]
  Cofactors: NAD(+)
  Location: Cytoplasm
  Function: May play a key role in the regulation of the intracellular concentration of adenosylhomocysteine.
  Evidence for the pathway: by sequence model

Pathway: L-homocysteine biosynthesis (amino-acid biosynthesis) in Burkholderia mallei (strain SAVP1).
